EC 3.1.1.73: feruloyl esterase (BRENDA) (part 5 of 13)
Reaction: feruloyl-polysaccharide + H2O = ferulate + Polysaccharide

Fazary, A.E.; Ju, Y.H. Feruloyl esterases as biotechnological tools: current and future perspectives (2007), Acta Biochim. Biophys. Sin., 39, 811-828.
Organisms: Acetivibrio thermocellus, Aspergillus nidulans, Aspergillus sp., Aureobasidium pullulans, Fusarium oxysporum, Fusarium proliferatum, Penicillium expansum, Pseudomonas fluorescens, Streptomyces olivochromogenes, Talaromyces pinophilus, Talaromyces stipitatus, Thermoclostridium stercorarium, Thermothelomyces heterothallicus, Aspergillus awamori, Aspergillus niger, Neurospora crassa, Talaromyces funiculosus
Protein: faeA (Q9P979) (precursor) [Aspergillus awamori]; faeA (O42807) [Aspergillus niger]; fae-1 (Q9HGR3) (precursor) [Neurospora crassa]; FAEB (Q9HE18) [Talaromyces funiculosus]
Natural substrates and products: the expression of the FAE-encoding gene is regulated by xylose, arabinose and ferulic acid [Aspergillus niger, Talaromyces funiculosus]
Substrates and products: methyl caffeate + H2O -> caffeic acid + methanol [Pseudomonas fluorescens]; methyl caffeate + H2O -> ? [Talaromyces stipitatus]; methyl ferulate + H2O -> ferulic acid + methanol [Pseudomonas fluorescens, Talaromyces stipitatus, Aspergillus niger, Talaromyces funiculosus]; methyl p-coumarate + H2O -> p-coumaric acid + methanol [Pseudomonas fluorescens, Talaromyces stipitatus, Aspergillus niger]; methyl sinapate + H2O -> sinapic acid + methanol [Pseudomonas fluorescens, Talaromyces stipitatus, Aspergillus niger]; catalyzes release of 5,5'-diferulic acid from plant cell walls [Pseudomonas fluorescens]; catalyzes the release of 5,5'-diferulic acid from plant cell walls [Aspergillus niger]; does not catalyze release of 5,5'-diferulic acid from plant cell walls [Talaromyces funiculosus]; no release of 5,5'-diferulic acid from plant cell walls [Talaromyces stipitatus]
Molecular weight: 29000 Da [Streptomyces olivochromogenes]; 31000 Da [Fusarium proliferatum]; 33000 Da [Thermoclostridium stercorarium]; 35000 Da [Neurospora crassa]; 36000 Da [Aspergillus niger]; 37000 Da [Aspergillus awamori]; 42000 Da [Aspergillus sp.]; 45000 Da [Acetivibrio thermocellus]; 56000 Da [Aspergillus nidulans]; 57000 Da [Talaromyces pinophilus]; 65000 Da [Talaromyces stipitatus, Penicillium expansum]; 210000 Da [Aureobasidium pullulans]
pH optimum: 4 [Aspergillus sp.]; 5 [Aspergillus niger]; 5-8 [Acetivibrio thermocellus]; 5.5 [Streptomyces olivochromogenes]; 5.6 [Penicillium expansum]; 6-7 [Talaromyces stipitatus]; 6 [Thermothelomyces heterothallicus, Talaromyces pinophilus, Neurospora crassa]; 6.5-7.5 [Fusarium proliferatum]; 6.7 [Aureobasidium pullulans]; 7 [Aspergillus nidulans, Fusarium oxysporum, Aspergillus awamori]; 8 [Thermoclostridium stercorarium]
pI: 3.3 [Aspergillus niger]; 3.5 [Thermothelomyces heterothallicus]; 4.6 [Talaromyces stipitatus]; 5.8 [Acetivibrio thermocellus]; 6.5 [Thermoclostridium stercorarium, Aureobasidium pullulans]; 7.9 [Streptomyces olivochromogenes]; 9.5 [Fusarium oxysporum]
Thermal stability: 30 °C (stable at) [Streptomyces olivochromogenes]; 37 °C (stable at) [Penicillium expansum]; 45 °C (stable at) [Aspergillus nidulans, Aspergillus awamori]; 45-55 °C (stable at) [Fusarium oxysporum]; 50 °C (stable at) [Aspergillus sp.]; 55 °C (stable at) [Thermothelomyces heterothallicus, Acetivibrio thermocellus, Talaromyces pinophilus, Neurospora crassa, Aspergillus niger]; 56 °C (stable at) [Fusarium proliferatum]; 60 °C (stable at) [Talaromyces stipitatus, Aureobasidium pullulans]; 65 °C (stable at) [Thermoclostridium stercorarium]
Names used: AnFAE [Aspergillus nidulans]; AwFAE [Aspergillus awamori]; FAE-A [Aspergillus niger]; FAE-B [Talaromyces funiculosus]; FAE-C [Talaromyces stipitatus]; FAE-D [Pseudomonas fluorescens]; FAEB [Talaromyces funiculosus]; ferulic acid esterase A [Aspergillus niger]; ferulic acid esterase B [Talaromyces funiculosus]; ferulic acid esterase C [Talaromyces stipitatus]; ferulic acid esterase D [Pseudomonas fluorescens]; FoFAE [Fusarium oxysporum]; StFAE [Thermothelomyces heterothallicus]

Buanafina, M.M.; Langdon, T.; Hauck, B.; Dalton, S.J.; Morris, P. Manipulating the phenolic acid content and digestibility of italian ryegrass (Lolium multiflorum) by vacuolar-targeted expression of a fungal ferulic acid esterase (2006), Appl. Biochem. Biotechnol., 129-132, 416-426.
Organisms: Aspergillus niger
Cloning: production of transgenic plants of Lolium multiflorum expressing a ferulic acid esterase gene from Aspergillus niger, targeted to the vacuole under a constitutive rice actin promoter. The level of FAE activity is found to vary with leaf age and is highest in young leaves
Application: agriculture (it is possible to genetically modify the phenolic composition and digestibility of monocot cell walls by vacuolar targeting of a fungal ferulic acid esterase in plants)

Wong, D.W. Feruloyl esterase: a key enzyme in biomass degradation (2006), Appl. Biochem. Biotechnol., 133, 87-112.
Organisms: Acetivibrio thermocellus, Aspergillus awamori, Aspergillus oryzae, Fusarium oxysporum, Neocallimastix sp., Penicillium expansum, Streptomyces olivochromogenes, Aspergillus niger, Neurospora crassa, Piromyces sp. 'equi', Pseudomonas fluorescens, Talaromyces funiculosus
Protein: faeA (O42807) [Aspergillus niger]; fae-1 (Q9HGR3) [Neurospora crassa]; ESTA (Q9Y871) [Piromyces sp. 'equi']; supsp. cellulosa [Pseudomonas fluorescens]; FAEB (Q9HE18) [Talaromyces funiculosus]
Substrates and products: 5-O-(trans-feruloyl)-L-arabinofuranose + H2O -> ferulic acid + L-arabinofuranose [Pseudomonas fluorescens]; 5-O-(trans-feruloyl)-L-arabinofuranose + H2O -> ? [Piromyces sp. 'equi']; methyl caffeate + H2O -> caffeic acid + methanol (isoenzyme FAE-I) [Fusarium oxysporum]; methyl caffeate + H2O -> caffeate + methanol [Neurospora crassa, Talaromyces funiculosus]; methyl caffeate + H2O -> caffeate + methanol (isoenzyme FAE-II) [Fusarium oxysporum]; methyl coumarate + H2O -> coumaric acid + methanol [Penicillium expansum, Neurospora crassa, Talaromyces funiculosus]; methyl coumarate + H2O -> coumaric acid + methanol (isoenzyme FAE-I) [Fusarium oxysporum]; methyl coumarate + H2O -> coumaric acid + methanol (isoenzyme FAE-II) [Fusarium oxysporum]; methyl ferulate + H2O -> ferulic acid + methanol [Pseudomonas fluorescens, Streptomyces olivochromogenes, Penicillium expansum, Neurospora crassa, Aspergillus niger, Talaromyces funiculosus]; methyl ferulate + H2O -> ferulic acid + methanol (isoenzyme FAE-I) [Fusarium oxysporum]; methyl ferulate + H2O -> ferulic acid + methanol (isoenzyme FAE-II) [Fusarium oxysporum]; methyl p-coumarate + H2O -> p-coumaric acid + methanol [Aspergillus niger]; methyl sinapate + H2O -> sinapic acid + methanol [Aspergillus niger]; methyl sinapate + H2O -> sinapic acid + methanol (isoenzyme FAE-I) [Fusarium oxysporum]; methyl sinapate + H2O -> sinapic acid + methanol (isoenzyme FAE-II) [Fusarium oxysporum]; O-beta-D-xylopyranosyl-(1,4)-O-[5-O-(trans-feruloyl)-alpha-L-arabinofuranosyl-(1,3)]-O-beta-D-xylopyranosyl-(1,4)-D-xylopyranose + H2O -> O-beta-D-xylopyranosyl-(1,4)-O-alpha-L-arabinofuranosyl-(1,3)-O-beta-D-xylopyranosyl-(1,4)-D-xylopyranose + trans-ferulic acid [Pseudomonas fluorescens, Acetivibrio thermocellus, Neocallimastix sp.]; O-beta-D-xylopyranosyl-(1,4)-O-[5-O-(trans-feruloyl)-alpha-L-arabinofuranosyl-(1,3)]-O-beta-D-xylopyranosyl-(1,4)-D-xylopyranose ferulate + H2O -> O-beta-D-xylopyranosyl-(1,4)-O-[5-O-(trans-feruloyl)-alpha-L-arabinofuranosyl-(1,3)]-O-beta-D-xylopyranosyl-(1,4)-D-xylopyranose + ferulate [Neocallimastix sp.]; O-[2-O-(trans-feruloyl)-alpha-L-arabinofuranosyl]-(1,5)-L-arabinose + H2O -> trans-ferulate + alpha-L-arabinofuranosyl-(1->5)-L-arabinose [Neurospora crassa]; O-[5-O-(trans-feruloyl)-alpha-L-arabinofuranosyl]-(1,3)-O-beta-D-xylopyranosyl-(1,4)-D-xylopyranose + H2O -> alpha-L-arabinofuranosyl-(1,3)-O-beta-D-xylopyranosyl-(1,4)-D-xylopyranose + trans-ferulic acid [Pseudomonas fluorescens]; O-[5-O-(trans-feruloyl)-alpha-L-arabinofuranosyl]-(1->3)-O-beta-D-xylopyranosyl-(1->4)-D-xylopyranose + H2O -> trans-ferulate + alpha-L-arabinofuranosyl-(1->3)-beta-D-xylopyranosyl-(1->4)-D-xylopyranose [Piromyces sp. 'equi']
KM: 0.004 mM for O-[5-O-(transferuloyl)-alpha-L-arabinofuranosyl]-(1,3)-O-beta-D-xylopyranosyl-(1,4)-D-xylopyranose (37°C, pH 6.0) [Piromyces sp. 'equi']; 0.007 mM for methyl coumarate (37°C, pH 6.0) [Talaromyces funiculosus]; 0.01 mM for O-beta-D-xylopyranosyl-(1,4)-O-[5-O-(trans-feruloyl)-alpha-L-arabinofuranosyl-(1,3)]-O-beta-D-xylopyranosyl-(1,4)-D-xylopyranose ferulate (40°C, pH 7.0, isoenzyme FAE-II) [Neocallimastix sp.]; 0.02 mM for methyl caffeate (37°C, pH 6.0) [Neurospora crassa]; 0.021 mM for methyl coumarate (37°C, pH 6.0) [Neurospora crassa]; 0.032 mM for O-beta-D-xylopyranosyl-(1,4)-O-[5-O-(trans-feruloyl)-alpha-L-arabinofuranosyl-(1,3)]-O-beta-D-xylopyranosyl-(1,4)-D-xylopyranose ferulate (40°C, pH 6.2, isoenzyme FAE-I) [Neocallimastix sp.]; 0.047 mM for methyl ferulate (37°C, pH 6.0) [Talaromyces funiculosus]; 0.075 mM for 5-O-(trans-feruloyl)-L-arabinofuranose (37°C, pH 6.0) [Piromyces sp. 'equi']; 0.139 mM for methyl caffeate (37°C, pH 6.0) [Talaromyces funiculosus]; 0.2 mM for methyl coumarate (45°C, pH 6.0, isoenzyme FAE-I) [Fusarium oxysporum]; 0.25 mM for methyl ferulate (37°C, pH 6.0) [Neurospora crassa]; 0.26 mM for O-beta-D-xylopyranosyl-(1,4)-O-[5-O-(trans-feruloyl)-alpha-L-arabinofuranosyl]-(1,3)-O-beta-D-xylopyranosyl-(1,4)-D-xylopyranose [Pseudomonas fluorescens]; 0.26 mM for methyl caffeate (45°C, pH 6.0, isoenzyme FAE-I) [Fusarium oxysporum]; 0.29 mM for methyl sinapate (45°C, pH 6.0, isoenzyme FAE-II) [Fusarium oxysporum]; 0.46 mM for O-[2-O-(transferuloyl)-alpha-L-arabinofuranosyl]-(1,5)-L-arabinose (37°C, pH 6.0) [Neurospora crassa]; 0.47 mM for methyl p-coumarate [Aspergillus niger]; 0.56 mM for O-[5-O-(trans-feruloyl)-alpha-L-arabinofuranosyl]-(1,3)-O-beta-D-xylopyranosyl-(1,4)-D-xylopyranose [Pseudomonas fluorescens]; 0.58 mM for methyl ferulate (45°C, pH 6.0, isoenzyme FAE-II) [Fusarium oxysporum]; 0.6 mM for methyl ferulate (45°C, pH 6.0, isoenzyme FAE-I) [Fusarium oxysporum]; 0.68 mM for methyl coumarate (45°C, pH 6.0, isoenzyme FAE-II) [Fusarium oxysporum]; 0.81 mM for methyl caffeate (45°C, pH 6.0, isoenzyme FAE-II) [Fusarium oxysporum]; 0.84 mM for 5-O-(trans-feruloyl)-L-arabinofuranose [Pseudomonas fluorescens]; 1.11 mM for methyl ferulate (pH 5.3, 50°C) [Aspergillus niger]; 1.12 mM for methyl sinapate (45°C, pH 6.0, isoenzyme FAE-I) [Fusarium oxysporum]; 1.2 mM for methyl sinapate [Aspergillus niger]; 1.86 mM for methyl ferulate (30°C, pH 5.5) [Streptomyces olivochromogenes]; 2.1 mM for methyl ferulate [Pseudomonas fluorescens]; 2.6 mM for methyl ferulate (37°C, pH 6.0) [Penicillium expansum]; 2.9 mM for methyl coumarate (37°C, pH 6.0) [Penicillium expansum]; 5 mM for O-beta-D-xylopyranosyl-(1,4)-O-[5-O-(trans-feruloyl)-alpha-L-arabinofuranosyl-(1,3)]-O-beta-D-xylopyranosyl-(1,4)-D-xylopyranose (60°C, pH 6.0) [Acetivibrio thermocellus]
kcat: for O-[2-O-(transferuloyl)-alpha-L-arabinofuranosyl]-(1,5)-L-arabinose (37°C, pH 6.0) [Neurospora crassa]; for methyl caffeate (45°C, pH 6.0, isoenzyme FAE-I) [Fusarium oxysporum]; 0.41 s-1 for methyl ferulate (37°C, pH 6.0) [Neurospora crassa]; 0.41 s-1 for methyl coumarate (37°C, pH 6.0) [Neurospora crassa]; 0.47 s-1 for methyl sinapate (45°C, pH 6.0, isoenzyme FAE-I) [Fusarium oxysporum]; 3.5 s-1 for methyl coumarate (45°C, pH 6.0, isoenzyme FAE-I) [Fusarium oxysporum]; 4.8 s-1 for methyl caffeate (37°C, pH 6.0) [Neurospora crassa]; 5.92 s-1 for methyl caffeate (45°C, pH 6.0, isoenzyme FAE-I) [Fusarium oxysporum]; 6.04 s-1 for O-[2-O-(transferuloyl)-alpha-L-arabinofuranosyl]-(1,5)-L-arabinose (37°C, pH 6.0) [Neurospora crassa]; 6.85 s-1 for methyl ferulate (45°C, pH 6.0, isoenzyme FAE-I) [Fusarium oxysporum]; 7.9 s-1 for methyl caffeate (45°C, pH 6.0, isoenzyme FAE-II) [Fusarium oxysporum]; 12.19 s-1 for methyl ferulate (37°C, pH 6.0) [Neurospora crassa]; 12.19 s-1 for methyl coumarate (37°C, pH 6.0) [Neurospora crassa]; 13 s-1 for methyl coumarate (45°C, pH 6.0, isoenzyme FAE-II) [Fusarium oxysporum]; 16 s-1 for methyl ferulate (37°C, pH 6.0) [Talaromyces funiculosus]; 19.88 s-1 for methyl coumarate (45°C, pH 6.0, isoenzyme FAE-I) [Fusarium oxysporum]; 24.1 s-1 for methyl caffeate (37°C, pH 6.0) [Talaromyces funiculosus]; 24.2 s-1 for methyl coumarate (37°C, pH 6.0) [Talaromyces funiculosus]; 39.4 s-1 for methyl ferulate (45°C, pH 6.0, isoenzyme FAE-II) [Fusarium oxysporum]; 66 s-1 for methyl sinapate (45°C, pH 6.0, isoenzyme FAE-II) [Fusarium oxysporum]; 116.6 s-1 for methyl sinapate (45°C, pH 6.0, isoenzyme FAE-II) [Fusarium oxysporum]
Molecular weight: 24000 Da (isoenzyme FAE-II) [Neocallimastix sp.]; 27000 Da (isoenzyme FAE-II) [Fusarium oxysporum]; 29000 Da [Streptomyces olivochromogenes, Aspergillus niger]; 30000 Da [Aspergillus oryzae]; 31000 Da (isoenzyme FAE-I) [Fusarium oxysporum]; 35000 Da [Aspergillus awamori, Neurospora crassa]; 35500 Da [Talaromyces funiculosus]; 55500 Da [Piromyces sp. 'equi']; 57500 Da [Penicillium expansum]; 58500 Da [Pseudomonas fluorescens]; 69000 Da (isoenzyme FAE-I) [Neocallimastix sp.]; 90000 Da [Acetivibrio thermocellus]
pH optimum: 3-7 [Aspergillus oryzae]; 4-7 [Acetivibrio thermocellus]; 5 [Aspergillus awamori, Aspergillus niger]; 5.5 [Streptomyces olivochromogenes]; 5.6 [Penicillium expansum]; 6 [Neurospora crassa]; 6.2 (isoenzyme FAE-I) [Neocallimastix sp.]; 6.7 [Piromyces sp. 'equi']; 7 (isoenzyme FAE-I) [Fusarium oxysporum]; 7 (isoenzyme FAE-II) [Fusarium oxysporum, Neocallimastix sp.]
Temperature optimum: 30 °C [Streptomyces olivochromogenes]; 37 °C [Penicillium expansum]; 45 °C [Aspergillus oryzae, Aspergillus awamori, Acetivibrio thermocellus]; 45 °C (isoenzyme FAE-II) [Fusarium oxysporum]; 50-60 °C [Piromyces sp. 'equi']; 55 °C [Neurospora crassa]; 55 °C (isoenzyme FAE-I) [Fusarium oxysporum]; 55-60 °C [Aspergillus niger]
pI: 3.6 [Aspergillus oryzae, Aspergillus niger]; 3.8 [Aspergillus awamori]; 4.2 (isoenzyme FAE-I) [Neocallimastix sp.]; 5.7 (isoenzyme FAE-II) [Neocallimastix sp.]; 5.8 [Acetivibrio thermocellus]; 9.5 (isoenzyme FAE-I) [Fusarium oxysporum]; 9.9 (isoenzyme FAE-II) [Fusarium oxysporum]
pH stability: 3-10 (stable) [Acetivibrio thermocellus]; 4-11 (stable) [Aspergillus awamori]; 4.5-6 (stable) [Aspergillus oryzae]; 5.5-6.8 (stable, isoenzyme FAE-I) [Neocallimastix sp.]; 6-7.5 (stable) [Neurospora crassa]; 6.4-7.6 (stable, isoenzyme FAE-II) [Neocallimastix sp.]; 7-9 (stable, isoenzyme FAE-I) [Fusarium oxysporum]; 7-9 (stable, isoenzyme FAE-II) [Fusarium oxysporum]
Thermal stability: 30 °C (stable up to, isoenzyme FAE-I) [Fusarium oxysporum]; 30-70 °C (stable) [Piromyces sp. 'equi']; 45 °C (stable up to, isoenzyme FAE-II) [Fusarium oxysporum]; 50 °C (stable up to) [Aspergillus awamori]; 55 °C (stable up to) [Neurospora crassa]; 70 °C (stable up to) [Acetivibrio thermocellus]
Names used: AnFaeA [Aspergillus niger]; EstA [Piromyces sp. 'equi']; esterase A [Piromyces sp. 'equi']; FAE-B [Neurospora crassa, Talaromyces funiculosus]; FAE-I [Fusarium oxysporum, Neocallimastix sp.]; FAE-II [Fusarium oxysporum, Neocallimastix sp.]; FAEB [Neurospora crassa, Talaromyces funiculosus]; ferulic acid esterase A [Aspergillus niger]; ferulic acid esterase B [Neurospora crassa, Talaromyces funiculosus, Piromyces sp. 'equi']; feruloyl esterase A [Aspergillus niger]; feruloyl esterase B [Piromyces sp. 'equi']; XYLD [Pseudomonas fluorescens]

Shin, H.D.; Chen, R.R. A type B feruloyl esterase from Aspergillus nidulans with broad pH applicability (2007), Appl. Microbiol. Biotechnol., 73, 1323-1330.
Organisms: Aspergillus nidulans
Substrates and products: methyl caffeate + H2O -> caffeic acid + methanol; methyl ferulate + H2O -> ferulic acid + methanol; methyl p-coumarate + H2O -> p-coumaric acid + methanol; no activity with methyl sinapate
KM: 0.248 mM for methyl ferulate (40°C, pH 7.0); 0.387 mM for methyl caffeate (40°C, pH 7.0); 0.659 mM for methyl p-coumarate (40°C, pH 7.0)
Specific activity: 14.9 µmol/min/mg
Subunits: x * 56000, deglycosylated enzyme, SDS-PAGE; x * 56107, calculated from sequence
Molecular weight: 56000 Da (x * 56000, deglycosylated enzyme, SDS-PAGE); 56107 Da (x * 56107, calculated from sequence)
pH optimum: 7
pH range: 5-8.5 (pH 5.0: about 50% of maximal activity, pH 8.5: about 40% of maximal activity)
Temperature optimum: 45 °C
Temperature range: 30-50 °C (30°C: about 80% of maximal activity, 50°C: about 30% of maximal activity)
pI: 4.7 (calculated from sequence)
pH stability: 4 (4°C, 12 h, 15% loss of activity); 8 (4°C, 12 h, no loss of activity); 10 (4°C, 12 h, about 20% loss of activity)
Thermal stability: 45 °C (stable up to)
Cloning: successfully cloned from the genomic DNA and expressed in Saccharomyces cerevisiae
Names used: AN1772.2; type B FAE

Levasseur, A.; Saloheimo, M.; Navarro, D.; Andberg, M.; Monot, F.; Nakari-Setaelae, T.; Asther, M.; Record, E. Production of a chimeric enzyme tool associating the Trichoderma reesei swollenin with the Aspergillus niger feruloyl esterase A for release of ferulic acid (2006), Appl. Microbiol. Biotechnol., 73, 872-880.
Organisms: Aspergillus niger
Protein: faeA (O42807)
Variants: production of a fusion protein of the Trichoderma reesei swollenin I (SWOI) and Aspergillus niger feruloyl esterase A (FAEA). The release of ferulic acid from wheat bran during a period of 24 h of enzymatic hydrolysis with the SWOI-FAEA improved the efficiency of ferulic acid release by 50% compared with the results obtained using the free FAEA and SWOI
Cloning: expression of of a fusion protein of the Trichoderma reesei swollenin I (SWOI) and Aspergillus niger feruloyl esterase A (FAEA) in Escherichia coli
Purification: fusion protein of the Trichoderma reesei swollenin I (SWOI) and Aspergillus niger feruloyl esterase A (FAEA) expressed in Escherichia coli
Application: synthesis (synthesis of ferulic acid, an antioxidant and flavour presursor with a fusion protein of the Trichoderma reesei swollenin I (SWOI) and Aspergillus niger feruloyl esterase A (FAEA). The release of ferulic acid from wheat bran during a period of 24 h of enzymatic hydrolysis with the SWOI-FAEA improved the efficiency of ferulic acid release by 50% compared with the results obtained using the free FAEA and SWOI)
Names used: feruloyl esterase A

Bhathena, J.; Kulamarva, A.; Urbanska, A.M.; Martoni, C.; Prakash, S. Microencapsulated bacterial cells can be used to produce the enzyme feruloyl esterase: preparation and in-vitro analysis (2007), Appl. Microbiol. Biotechnol., 75, 1023-1029.
Organisms: Companilactobacillus farciminis, Limosilactobacillus reuteri, Limosilactobacillus fermentum
Protein: ATCC 11976 [Limosilactobacillus fermentum]
Substrates and products: ethyl ferulate + H2O -> ferulic acid + ethanol [Limosilactobacillus fermentum, Limosilactobacillus reuteri, Companilactobacillus farciminis]
Application: synthesis (feruloyl esterase has been identified as a key enzyme involved in microbial transformations of ferulic acid to vanillin. Ferulic acid can be produced using microencapsulated Lactobacillus fermentum (ATCC 11976) with significant levels of biological feruloyl esterase activity) [Limosilactobacillus fermentum]

Tsuchiyama, M.; Sakamoto, T.; Fujita, T.; Murata, S.; Kawasaki, H. Esterification of ferulic acid with polyols using a ferulic acid esterase from Aspergillus niger (2006), Biochim. Biophys. Acta, 1760, 1071-1079.
Organisms: Aspergillus niger
Substrates and products: 3,4-dimethoxy cinnamic acid + glycerol -> ?; ferulic acid + D-arabinose -> ?; ferulic acid + D-fructose -> ?; ferulic acid + D-galactose -> ?; ferulic acid + D-glucose -> ?; ferulic acid + D-xylose -> ?; ferulic acid + glycerol -> 1-glycerol ferulate; sinapic acid + glycerol -> ?
Specific activity: 9.7 µmol/min/mg
Subunits: x * 36000, SDS-PAGE
Molecular weight: 36000 Da (x * 36000, SDS-PAGE)
pH optimum: 4 (esterification reaction); 5 (transesterification and hydrolysis reaction)
pH range: 3-5 (pH 3.0: about 65% of maximal activity, pH 5.0: about 50% of maximal activity, esterification reaction); 3-6 (pH 3.0: about 35% of maximal activity, pH 6.0: about 50% of maximal activity, transesterification and hydrolysis reaction)
Temperature optimum: 37-70 °C (optimum temperature for esterification and transesterification); 60 °C (optimum for hydrolytic activity)
Temperature range: 37-70 °C (37°C: about 55% of maximal activity, 70°C: about 10% of maximal activity, hydrolytic activity)
pH stability: 4-9.5 (30°C, 16 h, more than 80% of the initial activity remains)
Thermal stability: 50 °C (1 h, stable up to 50°C in absence of glycerol); 60 °C (1 h, 83% loss of activity in absence of glycerol, stale in presence of glycerol)
Names used: FAE-PL

Koseki, T.; Takahashi, K.; Handa, T.; Yamane, Y.; Fushinobu, S.; Hashizume, K. N-linked oligosaccharides of Aspergillus awamori feruloyl esterase are important for thermostability and catalysis (2006), Biosci. Biotechnol. Biochem., 70, 2476-2480.
Organisms: Aspergillus awamori, Aspergillus awamori NBRC4033
Protein: NBRC4033 [Aspergillus awamori, Aspergillus awamori NBRC4033]
Substrates and products: 1-naphthyl butyrate + H2O -> 1-naphthol + butyrate [Aspergillus awamori, Aspergillus awamori NBRC4033]; 1-naphthyl caprylate + H2O -> 1-naphthol + caprylate [Aspergillus awamori, Aspergillus awamori NBRC4033]
KM: 0.26 mM for alpha-naphthylbutyrate (37°C, pH 5.0, wild-type enzyme) [Aspergillus awamori]; 0.28 mM for alpha-naphthylbutyrate (37°C, pH 5.0, mutant enzyme N79Q) [Aspergillus awamori]; 0.66 mM for alpha-naphthylbutyrate (37°C, pH 5.0, mutant enzyme N79A) [Aspergillus awamori]
kcat: 21 s-1 for alpha-naphthylbutyrate (37°C, pH 5.0, mutant enzyme N79Q) [Aspergillus awamori]; 97 s-1 for alpha-naphthylbutyrate (37°C, pH 5.0, mutant enzyme N79A) [Aspergillus awamori]; 153 s-1 for alpha-naphthylbutyrate (37°C, pH 5.0, wild-type enzyme) [Aspergillus awamori]
Post-translational modification: glycoprotein (the native enzyme possesses N-linked oligosaccharides. the recombinant enzyme has a greater mannose content than the wild-type enzyme) [Aspergillus awamori]
Variants: N79A (glycosylation-free mutant enzyme has lower activity than that of the recombinant wild-type enzyme towards alpha-naphthylbutyrate, alpha-naphthylcaprylate, and phenolic acid methyl esters. The lower catalytic efficiency is due to a combination of increased KM and decreased kcat. the mutant enzyme exhibits considerably reduced thermostaility relative to wild-type) [Aspergillus awamori]; N79Q (glycosylation-free mutant enzyme has lower activity than that of the recombinant wild-type enzyme towards alpha-naphthylbutyrate, alpha-naphthylcaprylate, and phenolic acid methyl esters. The lower catalytic efficiency is due to a considerably decreased kcat. the mutant enzyme exhibits considerably reduced thermostability relative to wild-type) [Aspergillus awamori]
Subunits: x * 35000, mutant enzyme N79A, SDS-PAGE [Aspergillus awamori]; x * 35000, mutant enzyme N79Q, SDS-PAGE [Aspergillus awamori]; x * 37000, wild-type enzyme, SDS-PAGE [Aspergillus awamori]
Molecular weight: 35000 Da (x * 35000, mutant enzyme N79A, SDS-PAGE) [Aspergillus awamori]; 35000 Da (x * 35000, mutant enzyme N79Q, SDS-PAGE) [Aspergillus awamori]; 37000 Da (x * 37000, wild-type enzyme, SDS-PAGE) [Aspergillus awamori]
Temperature optimum: 45 °C (wild-type enzyme and mutant enzymes N79A and N79Q) [Aspergillus awamori]
Thermal stability: 48 °C (T50-value for mutant enzyme N79A is 48.1°C) [Aspergillus awamori]; 48 °C (T50-value for mutant enzyme N79Q is 47.7°C) [Aspergillus awamori]; 50 °C (60 min, wild-type enzyme retains 70% of its activity, mutant enzymes N79A and N79Q retain no activity) [Aspergillus awamori]; 52 °C (T50-value for mutant enzyme is 51.6°C) [Aspergillus awamori]
Purification: wild-type and mutant enzymes N79A and N79Q [Aspergillus awamori]

Benoit, I.; Navarro, D.; Marnet, N.; Rakotomanomana, N.; Lesage-Meessen, L.; Sigoillot, J.C.; Asther, M.; Asther, M. Feruloyl esterases as a tool for the release of phenolic compounds from agro-industrial by-products (2006), Carbohydr. Res., 341, 1820-1827.
Organisms: Aspergillus niger
Protein: faeA (O42807), faeB (Q8WZI8)
Substrates and products: 5-O-p-coumaroylquinic acid + H2O -> p-coumaric acid + quinic acid; chlorogenic acid + H2O -> ?; coniferyl p-coumarate + H2O -> p-coumaric acid + coniferol; methyl caffeate + H2O -> caffeic acid + methanol; methyl ferulate + H2O -> ferulic acid + methanol; methyl p-coumarate + H2O -> p-coumaric acid + methanol; methyl sinapinate + H2O -> sinapic acid + methanol; FAEA hydrolyzes quinic esters and ester linkages between phenolic acids and lignin monomer; O-[5-O-(trans-feruloyl)-alpha-L-Araf] + H2O -> trans-ferulate + alpha-L-arabinofuranose; O-[5-O-(trans-feruloyl)-alpha-L-Araf]-(1,3)D-Xylp + H2O -> trans-ferulate + 3-O-alpha-L-arabinofuranosyl-D-xylopyranose
KM: 0.02 mM for methyl p-coumarate (isoenzyme FAEB); 0.044 mM for O-[5-O-(trans-feruloyl)-alpha-L-Araf]-(1,3)D-Xylp (isoenzyme FAEB); 0.044 mM for coniferyl p-coumarate (isoenzyme FAEB); 0.045 mM for O-[5-O-(trans-feruloyl)-alpha-L-Araf]-(1,3)D-Xylp; 0.061 mM for O-[5-O-(trans-feruloyl)-alpha-L-Araf]; 0.103 mM for methyl sinapinate; 0.132 mM for O-[5-O-(trans-feruloyl)-alpha-L-Araf] (isoenzyme FAEB); 0.158 mM for methyl caffeate (isoenzyme FAEB); 0.163 mM for methyl ferulate (isoenzyme FAEB); 0.163 mM for 5-O-p-coumaroylquinic acid (isoenzyme FAEB); 0.237 mM for coniferyl p-coumarate; 0.245 mM for chlorogenic acid (isoenzyme FAEB); 0.308 mM for methyl ferulate
kcat: 2-8 s-1 for O-[5-O-(trans-feruloyl)-alpha-L-Araf] (isoenzyme FAEB); 4 s-1 for methyl ferulate (isoenzyme FAEB); 8 s-1 for O-[5-O-(trans-feruloyl)-alpha-L-Araf]-(1,3)D-Xylp (isoenzyme FAEB); 16 s-1 for methyl ferulate (isoenzyme FAEA); 20 s-1 for coniferyl p-coumarate; 48 s-1 for 5-O-p-coumaroylquinic acid (isoenzyme FAEB); 61 s-1 for methyl sinapinate; 63 s-1 for chlorogenic acid (isoenzyme FAEB); 69 s-1 for methyl p-coumarate (isoenzyme FAEB); 95 s-1 for O-[5-O-(trans-feruloyl)-alpha-L-Araf]-(1,3)D-Xylp; 121 s-1 for O-[5-O-(trans-feruloyl)-alpha-L-Araf]; 140 s-1 for coniferyl p-coumarate (isoenzyme FAEB); 234 s-1 for methyl caffeate (isoenzyme FAEB)
Application: degradation (feruloyl esterase B is a tool for the release of phenolic compounds from agro-industrial by-products (coffe pulp, apple marc, wheat straw, sugar beet pulp and maite bran)); degradation (feruloyl esterases A is a tool for the release of phenolic compounds from agro-industrial by-products (wheat straw, sugar beet pulp and maize bran))
Names used: FAEA; FAEB; feruloyl esterase A; feruloyl esterase B

Marmuse, L.; Asther, M.; Navarro, D.; Lesage-Meessen, L.; Asther, M.; Fort, S.; Driguez, H. Chromogenic substrates for feruloyl esterases (2007), Carbohydr. Res., 342, 2316-2321.
Organisms: Aspergillus niger
Protein: faeA (O42807), faeB (Q8WZI8)
Substrates and products: (+/-)-4-O-(2-chloro-4-nitrophenyl)-1-O-feruloyl-1,2,4-butanetriol + H2O -> ?; (+/-)-4-O-(2-chloro-4-nitrophenyl)-2-O-feruloyl-1,2,4-butanetriol + H2O -> ?; (+/-)-4-O-(2-chloro-4-nitrophenyl)-di-1,2-O-(feruloyl)-1,2,4-butanetriol + H2O -> ?; 5-O-trans-feruloyl-alpha-L-Araf + H2O -> trans-ferulate + alpha-L-arabinofuranose; methyl ferulate + H2O -> ferulic acid + methanol; no activity detected with (+/-)-4-O-(2-chloro-4-nitrophenyl)-1-O-feruloyl-1,2,4-butanetriol, (+/-)-4-O-(2-chloro-4-nitrophenyl)-di-1,2-O-(feruloyl)-1,2,4-butanetriol and (+/-)-4-O-(2-chloro-4-nitrophenyl)-2-O-feruloyl-1,2,4-butanetriol
Names used: FAEA; FAEB

Benoit, I.; Asther, M.; Sulzenbacher, G.; Record, E.; Marmuse, L.; Parsiegla, G.; Gimbert, I.; Asther, M.; Bignon, C. Respective importance of protein folding and glycosylation in the thermal stability of recombinant feruloyl esterase A (2006), FEBS Lett., 580, 5815-5821.
Organisms: Aspergillus niger
Protein: faeA (O42807)
Substrates and products: 2-chloro 4-nitrophenyl 5-O-feruloyl-alpha-sc l-arabinofuranoside + H2O -> ?; methyl ferulate + H2O -> ferulic acid + methanol; methyl sinapate + H2O -> sinapic acid + methanol
Inhibitors (-): diethyl-2-(4-hydroxy-3-methoxyphenyl)ethenephosphonate; methyl 5-N-arabinoferulamide
Ki: 1.4 mM for methyl 5-N-arabinoferulamide (substrate: 2-chloro 4-nitrophenyl 5-O-feruloyl-alpha-L-arabinofuranoside, FAEA produced in Escherichia coli (EcR)); 1.45 mM for diethyl-2-(4-hydroxy-3-methoxyphenyl)ethenephosphonate (substrate: 2-chloro 4-nitrophenyl 5-O-feruloyl-alpha-L-arabinofuranoside, FAEA produced in Aspergillus niger); 2.5 mM for diethyl-2-(4-hydroxy-3-methoxyphenyl)ethenephosphonate (substrate: 2-chloro 4-nitrophenyl 5-O-feruloyl-alpha-L-arabinofuranoside, FAEA produced in Aspergillus niger); 2.9 mM for methyl 5-N-arabinoferulamide (substrate: 2-chloro 4-nitrophenyl 5-O-feruloyl-alpha-L-arabinofuranoside, FAEA produced in Escherichia coli (EcR))
KM: 0.1 mM for methyl ferulate (FAEA produced in Escherichia coli (EcR)); 0.15 mM for methyl sinapate (FAEA produced in Escherichia coli (EcR)); 0.31 mM for methyl ferulate (FAEA produced in Aspergillus niger); 0.37 mM for methyl sinapate (FAEA produced in Aspergillus niger)
Molecular weight: 28550 Da (FAEA produced in Escherichia coli, mass spectrometry); 30250 Da (FAEA produced in Aspergillus niger, mass spectrometry)
pH optimum: 5 (substrate: methyl ferulate, FAEA produced in Aspergillus niger (AnN) and Escherichia coli (EcR))
Temperature optimum: 50 °C (substrate: methyl ferulate, FAEA produced in Escherichia coli (EcR)); 55 °C (substrate: methyl ferulate, FAEA produced in Aspergillus niger (AnN))
pI: 4.2 (calculation from sequence and verification by isoelectric focusing, FAEA produced in Aspergillus niger (AnN))
Thermal stability: 55 °C (30 min, FAEA produced in Aspergillus niger loses 15% of its activity, FAEA produced in Escherichia coli loses 94% of its activity)
Crystal structure: hanging drop vapor diffusion method, FAEA produced in Aspergillus niger (AnN) and Escherichia coli (EcR)
Cloning: expression in Escherichia coli
Names used: FAEA; feruloyl esterase A

Aurilia, V.; Parracino, A.; Saviano, M.; Rossi, M.; DAuria, S. The psychrophilic bacterium Pseudoalteromonas haloplanktis TAC125 possesses a gene coding for a cold-adapted feruloyl esterase activity that shares homology with esterase enzymes from gamma-proteobacteria and yeast (2007), Gene, 397, 51-57.
Organisms: Pseudoalteromonas haloplanktis, Pseudoalteromonas haloplanktis TAC 125
Protein: PSHAa1385 (Q3IL66) [Pseudoalteromonas haloplanktis, Pseudoalteromonas haloplanktis TAC 125]
Substrates and products: 4-methylumbelliferyl p-trimethylammonio cinnamate + H2O -> 4-methylumbelliferone + p-trimethylammonio cinnamate [Pseudoalteromonas haloplanktis, Pseudoalteromonas haloplanktis TAC 125]; alpha-naphthyl acetate + H2O -> alpha-naphthol + acetate [Pseudoalteromonas haloplanktis, Pseudoalteromonas haloplanktis TAC 125]; beta-naphthyl acetate + H2O -> beta-naphthol + acetate [Pseudoalteromonas haloplanktis, Pseudoalteromonas haloplanktis TAC 125]; methylumbelliferyl acetate + H2o -> methylumbelliferone + acetate [Pseudoalteromonas haloplanktis]; no activity with p-nitrophenyl esanoate and p-nitrophenyl-dodecanoate [Pseudoalteromonas haloplanktis, Pseudoalteromonas haloplanktis TAC 125]; p-nitrophenyl acetate + H2O -> p-nitrophenol + acetate [Pseudoalteromonas haloplanktis, Pseudoalteromonas haloplanktis TAC 125]
Metals and ions: Ca2+ (stimulates) [Pseudoalteromonas haloplanktis]; Mg2+ (stimulates) [Pseudoalteromonas haloplanktis]; Mn2+ (stimulates) [Pseudoalteromonas haloplanktis]
KM: 0.000025 mM for methylumbelliferyl acetate (20°C, pH 7.4) [Pseudoalteromonas haloplanktis]; 0.27 mM for 4-methylumbelliferyl p-trimethylammonio cinnamate (20°C, pH 7.4) [Pseudoalteromonas haloplanktis]; 0.5 mM for Alpha-naphthyl acetate (20°C, pH 7.4) [Pseudoalteromonas haloplanktis]; 0.5 mM for beta-naphthyl acetate (20°C, pH 7.4) [Pseudoalteromonas haloplanktis]; 0.75 mM for p-nitrophenyl acetate (20°C, pH 7.4) [Pseudoalteromonas haloplanktis]
kcat: 0.1 s-1 for methylumbelliferyl acetate (20°C, pH 7.4) [Pseudoalteromonas haloplanktis]; 1.8 s-1 for beta-naphthyl acetate (20°C, pH 7.4) [Pseudoalteromonas haloplanktis]; 2 s-1 for p-nitrophenyl acetate (20°C, pH 7.4) [Pseudoalteromonas haloplanktis]; 2.75 s-1 for Alpha-naphthyl acetate (20°C, pH 7.4) [Pseudoalteromonas haloplanktis]; 11.9 s-1 for 4-methylumbelliferyl p-trimethylammonio cinnamate (20°C, pH 7.4) [Pseudoalteromonas haloplanktis]
Subunits: x * 30000., SDS-PAGE [Pseudoalteromonas haloplanktis]
pH optimum: 8 [Pseudoalteromonas haloplanktis]
Temperature optimum: 20 °C [Pseudoalteromonas haloplanktis]
Storage: 4°C, 3 days, stable [Pseudoalteromonas haloplanktis]
Cloning: expression in Escherichia coli [Pseudoalteromonas haloplanktis]
Names used: PSHAa enzyme [Pseudoalteromonas haloplanktis]; PSHAa1385 [Pseudoalteromonas haloplanktis]